Caption: Mechanisms of T-cell Activation and Sites of Immunosuppressive Mechanisms of Action. The three step model of T-cell activation includes signal 1 which involves TCR recognition of the peptide-MHC complex on APCs. Signal 2 involves co-stimulatory interactions between CD80 on the APC and CD28 on the T-cell. Signal 3 is mediated by cytokines released by the APC, thus promoting T-cell proliferation and differentiation. CNIs blocks T-cell activation by inhibiting calcineurin signaling downstream of TCR engagement. Steroids suppress cytokine production at the level of the APC, while also affecting TCR signaling and co-stimulation pathways. Cell cycle inhibitors impair clonal expansion of activated T-cells by halting progression through the cell cycle. Together, these agents can work synergistically to prevent allograft rejection. Created in Biorender
Paper: Unique Immune Polarization of the Lung Allograft- Implications for Organ-Specific Immunoregulation and Tolerance Induction. Erica Leyder, et al. Transplantation. 2026 Feb 01;110(2). PMC12503030, F2
Pathway figure: T-cell Activation and Sites of Immunosuppressive Mechanisms of Action
